Reaction: gamma-carotene (MNXM1048) = myxol (MNXM736627)
Not balanced or not checked.
Compounds:
- gamma-carotene (MNXM1048; chebi:27740), C40H56, charge 0, SMILES CC(C)=CCC/C(C)=C/C=C/C(C)=C/C=C/C(C)=C/C=C/C=C(C)/C=C/C=C(C)/C=C/C1=C(C)CCCC1(C)C
- myxol (MNXM736627; metacycM:CPD-11449), C40H56O3, charge 0, SMILES CC1=C(/C=C/C(C)=C/C=C/C(C)=C/C=C/C=C(C)/C=C/C=C(C)/C=C/C=C(C)/C=C/C(O)C(C)(C)O)C(C)(C)C[C@H](O)C1

The same reaction in each source database:
- ModelSEED: gamma-Carotene = Myxol

Names: R07548

Source identifiers: ModelSEED rxn07379
MetaNetX MNXR149966
